Relations of Homo sapiens OGN in Comparative Toxicogenomics Database, through Pathway Commons
This database curates links between chemicals and genes. Its gene-to-gene pairs are inferred by rule, often only because both genes are linked to the same chemical, so the cited papers may not show a direct effect.

OGN has its expression controlled by INS [PMID 28628672].
OGN is affected by 17beta-estradiol [PMID 19484750, 25878060]; 2,3,7,8-tetrachlorodibenzodioxine [PMID 21570461, 30203000]; 2,4,6-tribromophenol [PMID 31675489]; 3-isobutyl-1-methyl-7H-xanthine [PMID 28628672]; Arsenic Trioxide [PMID 26705709]; CGP 52608 [PMID 28238834]; Lactic Acid [PMID 30851411]; S-(1,2-dichlorovinyl)-L-cysteine [PMID 35811015]; bisphenol A [PMID 28628672]; cisplatin [PMID 20705681]; cyclosporin A [PMID 33631201]; dexamethasone [PMID 28628672]; doxorubicin [PMID 29803840]; indometacin [PMID 28628672]; lipopolysaccharide [PMID 35811015]; methotrexate [PMID 17400583]; nickel atom [PMID 25583101]; paclitaxel [PMID 20705681]; sodium arsenite [PMID 17879257, 18812580]; triclosan [PMID 30510588].
OGN is in a complex with RORA.